MNXR122808: (+)-dihydrocarvone:acceptor 1,6-oxidoreductase

Reaction: (1R,4S)-isodihydrocarvone + Acceptor = (S)-carvone + a reduced two electron carrier
Not balanced or not checked.
EC numbers: 1.3.99.25 (carvone reductase)

The same reaction in each source database:
- MetaCyc RXN-9419: (-)-isodihydrocarvone + an oxidized electron carrier <= (+)-carvone + a reduced two electron carrier
- ModelSEED rxn25559 ((+)-dihydrocarvone:acceptor 1,6-oxidoreductase; RXN-9419.c; carvone reductase): (1R,4S)-Iso-dihydrocarvone + Acceptor = (+)-(S)-Carvone + Donor-H2
